Urotensin‐II/US2R leading to ERK1/ERK2 signaling (Human)
GO-CAM causal activity model. Organism: Homo sapiens.
Gene products: MAPK1, MAPK3, UTS2, UTS2R

Steps, upstream to downstream:
1. hormone activity, enabled by UTS2 [author statement supported by traceable reference: PMID 10499587]
   input: UTS2R [PMID 10499587]
   occurs in: extracellular region [PMID 24587311]
   part of: G protein-coupled receptor signaling pathway [PMID 10499587]
   directly positively regulates (+) step 2 (UTS2R urotensin II receptor activity) [direct assay: PMID 10499587]
2. urotensin II receptor activity, enabled by UTS2R [direct assay: PMID 10499587]
   occurs in: plasma membrane [PMID 27715446]
   part of: G protein-coupled receptor signaling pathway [PMID 10499587]
   indirectly positively regulates (+) step 4 (MAPK3 MAP kinase activity) [direct assay: PMID 12503613]; step 3 (MAPK1 MAP kinase activity) [direct assay: PMID 12503613]
3. MAP kinase activity, enabled by MAPK1 [direct assay: PMID 1939237]
   occurs in: cytoplasm [PMID 32721402]
   part of: ERK1 and ERK2 cascade [PMID 23549785]
4. MAP kinase activity, enabled by MAPK3 [direct assay: PMID 1939237]
   occurs in: cytoplasm [GO_REF:0000024]
   part of: ERK1 and ERK2 cascade [PMID 18762250, PMID 8226933]